Schematic regulatory network of the SREBP2/SORT1/p38/Beta-catenin/ZEB1 signaling axis responsible for HCC metastasis
SORT1 promote the metastasis and invasion of hepatocellular carcinoma via p38/β-catenin/ZEB1 signaling pathway. Hongjie Chen, et al. Cell Death Dis. 2025 Dec;16(1). PMC12317026, F8

SORT1 is stabilized by SREBP2 and subsequently binds to p38. The accumulated p38 phosphorylates GSK3β at Ser9, which activates the β-catenin pathway. This activation transcriptionally upregulates ZEB1 expression and promotes exosomal MMP9 protein secretion, ultimately facilitating HCC metastasis. This Figure was created by Figdraw (www.figdraw.com)

Candidate Homo sapiens genes, from OCR of the figure and alias matching: CTNNB1, ZEB1, MMP9, CDH1
Candidate Mus musculus genes, from OCR of the figure and alias matching: Ctnnb1, Zeb1, Mmp9, Cdh1
